Organism: Homo sapiens
Location: Cell membrane; Single-pass membrane protein
General function: Involved in calcium ion binding
Specific function: Potential calcium-dependent cell-adhesion protein. May be required for the structural integrity of the outer segment (OS) of photoreceptor cells
Domains: Cadherin (PF00028)

## Associated metabolites
Calcium

## Gene Ontology
Component: cell part; membrane; plasma membrane
Function: ion binding; cation binding; metal ion binding; binding; calcium ion binding
Process: cellular process; cell adhesion; cell-cell adhesion; homophilic cell adhesion

## References
PMID 15489334, PMID 15164054, PMID 17974005, PMID 11597768, PMID 18654668, PMID 16288196

Protein: Cadherin-related family member 1 (gene CDHR1, UniProt Q96JP9, HMDBP07876, locus 10q23.1); also called Photoreceptor cadherin, Protocadherin-21, prCAD